Arih2 (MGI:MGI:1344361)
Organism: Mus musculus
Type: Gene Ontology causal activity model

Annotated activities:
- Arih2 acts causally upstream of or within ubiquitin-dependent protein catabolic process [physical interaction: PMID 10431818]